# GNF362
Type: synthetic organic

Targets:
1. IP3 kinase A [ITPKA] (inhibitor, inhibition; pIC50 7.7; human; PMID 26121493)
2. IP3 kinase B [ITPKB] (inhibitor, inhibition; pIC50 8.1; human; PMID 26121493)
3. IP3 kinase C [ITPKC] (inhibitor, inhibition; pIC50 7.7; human; PMID 26121493)